The MltA-interacting Protein (MipA) Family (TC 9.B.99)

Transporter Classification Database family. Class 9: Incompletely Characterized Transport Systems; subclass 9.B: Putative transport proteins.

The MipA family is a large family of outer membrane proteins called OmpV. MltA is designated as a lytic transglycosylase, and MipA may be a scaffolding protein in E. coli (Vollmer et al., 1999). Synthesis of the E. coli MipA is suppressed by glucose (Yang et al., 2011). It is related to the DUF2141 family. One member, YiaT of E. coli, has been considered to be a porin (Vinson et al., 2010). It may have ~10 TM β-strands.